MNXR191149: DM no

Reaction: nitric oxide (MNXM1107902) [side 1] = nitric oxide (MNXM1107902) [side 2]
Mass and charge balanced. Transport between compartments.

The same reaction in each source database:
- BiGG DM_no_h (DM no): Nitric oxide [model boundary] = Nitric oxide [chloroplast]
- BiGG EX_no_e (Nitric oxide exchange): Nitric oxide [model boundary] = Nitric oxide [extracellular]
- BiGG NOt (NO transport (diffusion)): Nitric oxide [cytosol] = Nitric oxide [extracellular]
- BiGG NOtex (Nitric oxide transport via diffusion (extracellular to periplasm)): Nitric oxide [periplasm] = Nitric oxide [extracellular]
- BiGG NOtpp (NO transport (diffusion)): Nitric oxide [cytosol] = Nitric oxide [periplasm]
- BiGG SK_no_c (Sinkno): Nitric oxide [model boundary] = Nitric oxide [cytosol]
- Rhea 74895: nitric oxide(out) = nitric oxide(in)
- ModelSEED rxn09008 (nitric oxide transport via diffusion (extracellular to periplasm); EX_no_e; NO transport (diffusion); NOtex; NOtransport-diffusion; nitric oxide transport via diffusion): NO [inside] = NO [outside]
- ModelSEED rxn09009 (NO transport (diffusion); EX_no_e; NOtpp; NOtransport-diffusion; nitric oxide transport via diffusion): NO [outside] = NO [inside]
- ModelSEED rxn10828 (NO transport (diffusion); EX_no_e; NOt; NOtransport-diffusion; nitric oxide transport via diffusion): NO [outside] = NO [inside]
- VMH NODe: Nitric oxide [cytosol] => Nitric oxide [extracellular]
- VMH NOt: Nitric oxide [extracellular] => Nitric oxide [cytosol]
- VMH NOtex: Nitric oxide [extracellular] => Nitric oxide [periplasm]
- VMH NOtpp: Nitric oxide [periplasm] => Nitric oxide [cytosol]
